A lipid-related gene of Drosophila melanogaster (LIPID MAPS Proteome Database).

Similarity: Belongs to the nuclear hormone receptor family.
Similarity: Contains nuclear receptor DNA-binding domain.
GO function: sequence-specific DNA binding (IEA); sequence-specific DNA binding transcription factor activity (IEA); steroid hormone receptor activity (IEA); zinc ion binding (IEA)
GO process: transcription, DNA-templated (IEA)
GO component: nucleus (IEA)
Domains: Nuclear hormone receptor, ligand-binding; Nuclear hormone receptor, ligand-binding, core; Retinoid X receptor/HNF4; Steroid hormone receptor; Zinc finger, NHR/GATA-type; Zinc finger, nuclear hormone receptor-type

The entry described above is usp, ultraspiracle (Drosophila melanogaster).